Left side:
- L-aspartate [L-aspartate(1−)] (inside): CHEBI:29991; formula C4H6NO4, charge -1; SMILES [NH3+][C@@H](CC(=O)[O-])C(=O)[O-]
- L-alanine [L-alanine zwitterion] (outside): CHEBI:57972; formula C3H7NO2, charge 0; SMILES C[C@H]([NH3+])C(=O)[O-]
Right side:
- L-aspartate [L-aspartate(1−)] (outside): CHEBI:29991; formula C4H6NO4, charge -1; SMILES [NH3+][C@@H](CC(=O)[O-])C(=O)[O-]
- L-alanine [L-alanine zwitterion] (inside): CHEBI:57972; formula C3H7NO2, charge 0; SMILES C[C@H]([NH3+])C(=O)[O-]
Reaction SMILES (left to right): [NH3+][C@@H](CC(=O)[O-])C(=O)[O-].C[C@H]([NH3+])C(=O)[O-]>>[NH3+][C@@H](CC(=O)[O-])C(=O)[O-].C[C@H]([NH3+])C(=O)[O-]
Status: approved, transport across a membrane, chemically balanced.

These participants make up RHEA:33139: L-aspartate(in) + L-alanine(out) = L-aspartate(out) + L-alanine(in)
Gene Ontology function: GO:0070906 aspartate:alanine antiporter activity
